3,6-dihydroxynicotine (cpd24161) in ModelSEED biochemistry

formula C10H17N2, charge 1, mass 164.0; SMILES C[NH+]1CCC[C@H]1C1C=CCN=C1; InChIKey FHQCTCOXKBQXGN-AXDSSHIGSA-O

Synonyms: 3,6-dihydronicotine

MetaCyc CPD-14076

Formed in:
- 1-Methylpyrrolinium + 1,2-dihydropyrimidine <=> 3,6-dihydroxynicotine (rxn23350)
Consumed in:
- NADP + 3,6-dihydroxynicotine => NADPH + 3 H+ + Nicotine (rxn23351)